SCN9A (Homo sapiens): relations recorded in HumanCyc
The pairs below are inferred automatically from reactions and complexes. Any citations are for those, not for the pair itself.

SCN9A catalyses a step that follows the step catalysed by ATP1A1 [PMID 1309946, 1325650, 2430951, 2477373, 2559024, 2838329 and 51 more]; ATP1A2 [PMID 1309946, 1325650, 2430951, 2477373, 2559024, 2838329 and 51 more]; ATP1A3 [PMID 1309946, 1325650, 2430951, 2477373, 2559024, 2838329 and 51 more]; ATP1A4 [PMID 1309946, 1325650, 2430951, 2477373, 2559024, 2838329 and 51 more]; ATP1B1 [PMID 1309946, 1325650, 2430951, 2477373, 2559024, 2838329 and 51 more]; ATP1B2 [PMID 1309946, 1325650, 2430951, 2477373, 2559024, 2838329 and 51 more]; ATP1B3 [PMID 1309946, 1325650, 2430951, 2477373, 2559024, 2838329 and 51 more]; FXYD2 [PMID 1309946, 1325650, 2430951, 2477373, 2559024, 2838329 and 51 more]; NKAIN1; NKAIN2; NKAIN3; NKAIN4; SLC24A2; SLC24A3; SLC24A4; SLC24A5; SLC8A1; SLC8A2.
SCN9A catalyses a step that precedes the step catalysed by ATP1A1 [PMID 1309946, 1325650, 2430951, 2477373, 2559024, 2838329 and 51 more]; ATP1A2 [PMID 1309946, 1325650, 2430951, 2477373, 2559024, 2838329 and 51 more]; ATP1A3 [PMID 1309946, 1325650, 2430951, 2477373, 2559024, 2838329 and 51 more]; ATP1A4 [PMID 1309946, 1325650, 2430951, 2477373, 2559024, 2838329 and 51 more]; ATP1B1 [PMID 1309946, 1325650, 2430951, 2477373, 2559024, 2838329 and 51 more]; ATP1B2 [PMID 1309946, 1325650, 2430951, 2477373, 2559024, 2838329 and 51 more]; ATP1B3 [PMID 1309946, 1325650, 2430951, 2477373, 2559024, 2838329 and 51 more]; FXYD2 [PMID 1309946, 1325650, 2430951, 2477373, 2559024, 2838329 and 51 more]; NKAIN1; NKAIN2; NKAIN3; NKAIN4; SLC24A2; SLC24A3; SLC24A4; SLC24A5 [PMID 1309946, 1325650, 7720699, 8626462, 8987816, 9037075 and 41 more]; SLC8A1; SLC8A2.
SCN9A controls transport of the chemical sodium(1+) [PMID 1309946, 1325650, 7720699, 8626462, 8987816, 9037075 and 38 more].